Pathway: 7-cyano-7-deazaguanine biosynthesis
Organism: Prochlorococcus marinus (strain MIT 9312)

Class: Purine metabolism

Member: 7-cyano-7-deazaguanine synthase, gene queC (PMT9312_1784), UniProt Q317V0, EC 6.3.4.20
  7-carboxy-7-carbaguanine + NH4(+) + 2 ATP => 7-cyano-7-carbaguanine + 2 AMP + 2 diphosphate + 2 H(+) [RHEA:27982]
  7-carboxy-7-carbaguanine + ATP + H(+) => 7-carboxyadenylyl-7-carbaguanine + diphosphate [RHEA:85175]
  7-carboxyadenylyl-7-carbaguanine + NH4(+) => 7-amido-7-carbaguanine + AMP + 2 H(+) [RHEA:85179]
  7-amido-7-carbaguanine + ATP => 7-iminomethyladenylyl-7-carbaguanine + diphosphate [RHEA:85183]
  7-iminomethyladenylyl-7-carbaguanine => 7-cyano-7-carbaguanine + AMP + H(+) [RHEA:85187]
  Cofactors: Zn(2+)
  Evidence for the pathway: by sequence model
